Target: MS4A1
Organism: Homo sapiens
Identifier: P11836
Protein name: B-lymphocyte antigen CD20

Regulation collected from pathway and interaction resources:
FYN (Tyrosine-protein kinase Fyn) acts on MS4A1 [HPRD, PhosphoPoint, SPIKE; PMID 7545683, 16713569]
CSNK2A1 (Casein kinase II subunit alpha) acts on MS4A1 [HPRD, PhosphoPoint, PhosphoSite, SIGNOR, iPTMnet, phosphoELM; PMID 7678037]
CSNK2A2 (Casein kinase II subunit alpha') acts on MS4A1 [HPRD, PhosphoPoint, PhosphoSite, SIGNOR, iPTMnet, phosphoELM; PMID 7678037]
SPI1 (Transcription factor PU.1) acts on MS4A1 [SPIKE; PMID 9354667]
SPI1 (Transcription factor PU.1) induces transcription of MS4A1 [ENCODE-distal, ENCODE-proximal, PAZAR, TFactS, TRRUST, DoRothEA confidence D; PMID 11226004, 15892171, 19769942, 9354667]
IRF4 (Interferon regulatory factor 4) induces transcription of MS4A1 [ARACNe-GTEx, TRRUST, DoRothEA confidence D; PMID 19769942]
Phosphorylation at Ser231 by CSNK2A2 [HPRD, KEA, PhosphoSite, SIGNOR, phosphoELM; PMID 7678037]; CSNK2A1 [HPRD, KEA, PhosphoSite, SIGNOR, phosphoELM; PMID 7678037]
Phosphorylation at Thr250 by CSNK2A2 [HPRD, KEA, PhosphoSite, SIGNOR, phosphoELM; PMID 7678037]; CSNK2A1 [HPRD, KEA, PhosphoSite, SIGNOR, phosphoELM; PMID 7678037]
Phosphorylation at Ser289 by CSNK2A2 [HPRD, KEA, SIGNOR, phosphoELM; PMID 7678037]; CSNK2A1 [HPRD, KEA, SIGNOR, phosphoELM; PMID 7678037]
Binding partners, no direction known: CD40 [HPRD, SPIKE; PMID 9933087, 16189514]

Intercellular roles and location: adhesion, cell adhesion, cell surface, extracellular, intracellular, ion channel, plasma membrane, plasma membrane transmembrane, receptor, transmembrane, transporter